Leigh syndrome
KEGG disease H01354
Category: Inherited metabolic disorder, Mitochondrial disease

Leigh syndrome is a severe neurological disorder, characterized by bilaterally symmetrical necrotic lesions in the basal ganglia and brainstem. Most frequently the central nervous system is affected, with psychomotor retardation, seizures, nystagmus, optic atrophy, ataxia, or respiratory failure. Some patients also present with peripheral nervous system involvement or non-neurologic abnormalities. In the majority of cases, dysfunction of the mitochondrial respiratory chain complex or of the pyruvate dehydrogenase complex are responsible for the disease. Patterns of inheritance include X-linked recessive, autosomal recessive, and mitochondrial.

[Genes]
  (LSFC) LRPPRC (leucine rich pentatricopeptide repeat containing)
  (MILS) MTTV (tRNA-Val)
  (MILS) MTTK (tRNA-Lys)
  (MILS) MTTW (tRNA-Trp)
  (MILS) MTTL1 (tRNA-Leu)
  (MILS) MTATP6 (ATP synthase F0 subunit 6)

[Pathways]
  Oxidative phosphorylation (hsa00190)

[Parent group]
  Mitochondrial disease

[Subgroups]
  Leigh syndrome, French-Canadian type (LSFC)

[Classification]
  Human diseases in ICD-11 classification > 05 Endocrine, nutritional or metabolic diseases > Metabolic disorders > Inborn errors of metabolism > 5C53  Inborn errors of energy metabolism

[Cross-references]
  ICD-11: 5C53.24
  MeSH: D007888
  OMIM: 256000 220111 500017

[References]
  Finsterer J. Leigh and Leigh-like syndrome in children and adults. Pediatr Neurol 39:223-35 (2008) doi:10.1016/j.pediatrneurol.2008.07.013
  Morris AA et al. Deficiency of respiratory chain complex I is a common cause of Leigh disease. Ann Neurol 40:25-30 (1996) PMID:8687187
  Debray FG et al. LRPPRC mutations cause a phenotypically distinct form of Leigh syndrome with cytochrome c oxidase deficiency. J Med Genet 48:183-9 (2011) PMID:21266382 [LSFC]
  McFarland R et al. Multiple neonatal deaths due to a homoplasmic mitochondrial DNA mutation. Nat Genet 30:145-6 (2002) PMID:11799391 [MTTV]
  Buda P et al. "Drop attacks" as first clinical symptoms in a child carrying MTTK m.8344A>G mutation. Folia Neuropathol 51:347-54 (2013) PMID:24374964 [MTTK]
  Santorelli FM et al. Maternally inherited encephalopathy associated with a single-base insertion in the mitochondrial tRNATrp gene. Ann Neurol 42:256-60 (1997) PMID:9266739 [MTTW]
  Castagna AE et al. Late onset Leigh syndrome and ataxia due to a T to C mutation at bp 9,185 of mitochondrial DNA. Am J Med Genet A 143A:808-16 (2007) PMID:17352390 [MTATP6]
